Pathway: dUMP biosynthesis
Organism: Bradyrhizobium sp. (strain BTAi1 / ATCC BAA-1182)

Class: Pyrimidine metabolism

Sub-pathway: dUMP from dCTP (dUTP route)
Step 2 of 2: Deoxyuridine 5'-triphosphate nucleotidohydrolase, gene dut (BBta_0084), UniProt A5E891, EC 3.6.1.23
  dUTP + H2O = dUMP + diphosphate + H(+) [RHEA:10248]
  Cofactors: Mg(2+)
  Function: This enzyme is involved in nucleotide metabolism: it produces dUMP, the immediate precursor of thymidine nucleotides and it decreases the intracellular concentration of dUTP so that uracil cannot be incorporated into DNA.
  Evidence for the pathway: by sequence model
